Type: chemical
Organism: Homo sapiens

Targets:
[this chemical] up-regulates the activity of OPRD1 by chemical activation. PMID 9686407
[this chemical] up-regulates the activity of OPRK1 by chemical activation. PMID 9686407
[this chemical] up-regulates the activity of OPRM1 by chemical activation. PMID 9686407

Regulator: Normorphine
Identifier: CHEBI:7633